Role of cFP as a virulence factor while in the host and also as a signal to induce expression of genes to protect the pathogen
Cyclo-(l-Phe-l-Pro), a Quorum-Sensing Signal of Vibrio vulnificus, Induces Expression of Hydroperoxidase through a ToxR-LeuO-HU-RpoS Signaling Pathway To Confer Resistance against Oxidative Stress. In Hwang Kim, et al. Infect Immun. 2018 Sep;86(9):e00932-17. PMC6105893, F10

Role of cFP as a virulence factor while in the host and also as a signal to induce expression of genes to protect the pathogen. cFP produced by V. vulnificus suppresses the immune response of human cells by inhibiting nuclear translocation of NF-κB (). It also suppresses regulators responsible for the expression of ROS scavengers, resulting in higher intracellular ROS levels in human cells and ultimately leading to apoptosis (). The enhanced ROS production in human cells could cause damage to the cognate pathogen. However, cFP also acts as a signal to trigger a signal transduction pathway in the pathogen composed of ToxR-LeuO-vHUαβ. This signaling cascade stabilizes the mRNA of the alternate sigma factor RpoS. RpoS induces transcription of katG, encoding a peroxidase that detoxifies ROS, thereby protecting the pathogen. cFP signaling also controls the ToxR, LeuO, vHUαβ, and RpoS regulons, leading to modified regulation of numerous genes, which could be responsible for V. vulnificus pathogenesis; i.m., inner membrane; o.m., outer membrane.

Automatic matches of the figure's words to Homo sapiens gene names (unchecked): CFP, SET, ROS1
